Transport Reaction in an organism that the file does not name
Subsystem of OptFlux repository model iCM925, a genome-scale metabolic model of an organism that the file does not name. It holds 68 reactions and 189 genes.

1. 2DDGLCNex
   2ddglcn [extracellular] + h [extracellular] → 2ddglcn [cytoplasm] + h [cytoplasm]
   Genes: Cbei_4007 or Cbei_2459

2. 4ABZex
   4abz [extracellular] + h [extracellular] → 4abz [cytoplasm] + h [cytoplasm]

3. ACETONEex
   acetone [cytoplasm] → acetone [extracellular]

4. ACGAMpts
   acgam [extracellular] + pep [cytoplasm] → acgam6p [cytoplasm] + pyr [cytoplasm]
   Genes: Cbei_4532

5. ACex
   ac [cytoplasm] + h [cytoplasm] ⇌ ac [extracellular] + h [extracellular]

6. ARABabc
   arab-L [extracellular] + atp [cytoplasm] + h2o [cytoplasm] → adp [cytoplasm] + arab-L [cytoplasm] + h [cytoplasm] + pi [cytoplasm]
   Genes: Cbei_1380

7. ASCBex
   ascb-L [extracellular] + h [extracellular] → ascb-L [cytoplasm] + h [cytoplasm]
   Genes: Cbei_4067 or Cbei_1974 or Cbei_2547

8. BTNex
   btn [extracellular] + h [extracellular] → btn [cytoplasm] + h [cytoplasm]

9. BUTOHex
   butoh [cytoplasm] → butoh [extracellular]

10. BUTex
   but [cytoplasm] + h [cytoplasm] ⇌ but [extracellular] + h [extracellular]

11. Cellobiose transport via PEPPyr PTS (CELBpts)
   celb [extracellular] + pep [cytoplasm] → celb6p [cytoplasm] + pyr [cytoplasm]
   Genes: Cbei_0950 or Cbei_1478 or Cbei_2665 or Cbei_2707 or Cbei_2813 or Cbei_4634 or Cbei_4638 or Cbei_4683 or Cbei_1475 or Cbei_1476 or Cbei_4635 or Cbei_4636 or Cbei_4639 or Cbei_4640 or Cbei_4684 or Cbei_4685 or Cbei_2499 or Cbei_2663 or Cbei_2666 or Cbei_0221 or Cbei_2740 or Cbei_0380 or Cbei_0758 or (Cbei_3811 and Cbei_3812) or (Cbei_4537 and Cbei_4538) or (Cbei_2708 and Cbei_2709) or (Cbei_0951 and Cbei_0952)

12. CITex
   cit [extracellular] → cit [cytoplasm]
   Genes: Cbei_2041 or Cbei_3350 or Cbei_3522

13. CO2ex
   co2 [cytoplasm] → co2 [extracellular]

14. ETOHex
   etoh [cytoplasm] → etoh [extracellular]

15. FORex
   for [extracellular] → for [cytoplasm]
   Genes: Cbei_0782

16. D-fructose transport via PEP:Pyr PTS (FRUpts)
   fru [extracellular] + pep [cytoplasm] → f1p [cytoplasm] + pyr [cytoplasm]
   Genes: Cbei_3874 or Cbei_4557 or Cbei_4560 or Cbei_2196 or Cbei_2199 or Cbei_1844 or Cbei_4914 or Cbei_2901 or Cbei_2903 or Cbei_2905 or Cbei_2906 or Cbei_0713 or Cbei_3344 or Cbei_0955 or Cbei_0958 or Cbei_0963 or Cbei_0966 or (Cbei_3871 and Cbei_3872) or (Cbei_4911 and Cbei_4912)

17. GALex
   gal [extracellular] → gal [cytoplasm]
   Genes: Cbei_1280

18. Galactose transport via PTS (GALpts)
   gal [extracellular] + pep [cytoplasm] → dgal6p [cytoplasm] + pyr [cytoplasm]
   Genes: Cbei_4739 or Cbei_4757

19. D-glucosamine transport via PEP:Pyr PTS (GAMpts)
   gam [extracellular] + pep [cytoplasm] → gam6p [cytoplasm] + pyr [cytoplasm]
   Genes: Cbei_0751 or Cbei_4533 or Cbei_4706

20. GLCNex
   glcn [extracellular] → glcn [cytoplasm]
   Genes: Cbei_4480

21. D-glucose transport via ABC system (GLCabc), EC 3.6.3.17
   atp [cytoplasm] + glc-D [extracellular] + h2o [cytoplasm] → adp [cytoplasm] + glc-D [cytoplasm] + h [cytoplasm] + pi [cytoplasm]

22. D-glucose transport via PEP:Pyr PTS (GLCpts)
   glc-D [extracellular] + pep [cytoplasm] → g6p [cytoplasm] + pyr [cytoplasm]
   Genes: Cbei_3768 or Cbei_3772 or Cbei_4533 or Cbei_4706 or Cbei_4804 or Cbei_4838 or Cbei_4977 or Cbei_5017 or Cbei_5019 or (Cbei_4982 and Cbei_4983)

23. Glycine betaine transport via ABC system (GLYBabc)
   atp [cytoplasm] + glyb [extracellular] + h2o [cytoplasm] → adp [cytoplasm] + glyb [cytoplasm] + h [cytoplasm] + pi [cytoplasm]
   Genes: Cbei_2870 or Cbei_2871 or Cbei_3541 or Cbei_3542 or Cbei_3540

24. Sn-Glycerol 3-phosphate transport via ABC system (GLYC3Pabc), EC 3.6.3.20
   atp [cytoplasm] + glyc3p [extracellular] + h2o [cytoplasm] → adp [cytoplasm] + glyc3p [cytoplasm] + h [cytoplasm] + pi [cytoplasm]
   Genes: Cbei_2423

25. H2Oex
   h2o [extracellular] ⇌ h2o [cytoplasm]

26. H2ex
   h2 [cytoplasm] → h2 [extracellular]

27. Bicarbonate transport via ABC (HCO3abc)
   atp [cytoplasm] + h2o [cytoplasm] + hco3 [extracellular] → adp [cytoplasm] + h [cytoplasm] + hco3 [cytoplasm] + pi [cytoplasm]
   Genes: Cbei_0611 or Cbei_0616

28. L-histidine transport via ABC system (HISabc), EC 3.6.3.21
   atp [cytoplasm] + h2o [cytoplasm] + his-L [extracellular] → adp [cytoplasm] + h [cytoplasm] + his-L [cytoplasm] + pi [cytoplasm]
   Genes: Cbei_1762 or Cbei_1767 or Cbei_2769 or Cbei_5042 or Cbei_1763 or Cbei_2768 or Cbei_5043 or Cbei_1764 or Cbei_2767 or Cbei_5044 or Cbei_1765 or Cbei_2766 or Cbei_5045 or Cbei_1766 or Cbei_2765 or Cbei_5046

29. Habc
   adp [cytoplasm] + 3 h [extracellular] + pi [cytoplasm] → atp [cytoplasm] + 2 h [cytoplasm] + h2o [cytoplasm]

30. Hex
   h [extracellular] → h [cytoplasm]
   Genes: Cbei_1594 or Cbei_4273 or Cbei_4831

31. L-isoleucine transport via ABC system (ILEabc)
   atp [cytoplasm] + h2o [cytoplasm] + ile-L [extracellular] → adp [cytoplasm] + h [cytoplasm] + ile-L [cytoplasm] + pi [cytoplasm]
   Genes: Cbei_1762 or Cbei_1767 or Cbei_2769 or Cbei_5042 or Cbei_1763 or Cbei_2768 or Cbei_5043 or Cbei_1764 or Cbei_2767 or Cbei_5044 or Cbei_1765 or Cbei_2766 or Cbei_5045 or Cbei_1766 or Cbei_2765 or Cbei_5046

32. IND3ACex
   h [cytoplasm] + ind3ac [cytoplasm] → h [extracellular] + ind3ac [extracellular]
   Genes: Cbei_1512 or Cbei_4179 or Cbei_2354

33. LAC2ex
   h [cytoplasm] + lac-L [cytoplasm] → h [extracellular] + lac-L [extracellular]

34. LCTSpts
   lcts [extracellular] + pep [cytoplasm] → lac6p [cytoplasm] + pyr [cytoplasm]
   Genes: Cbei_1475 or Cbei_1476 or Cbei_4635 or Cbei_4636 or Cbei_4639 or Cbei_4640 or Cbei_4684 or Cbei_4685 or Cbei_2499 or Cbei_2663 or Cbei_2666 or Cbei_0221 or Cbei_2740 or Cbei_0380 or Cbei_0758 or (Cbei_3811 and Cbei_3812) or (Cbei_4537 and Cbei_4538) or (Cbei_2708 and Cbei_2709) or (Cbei_0951 and Cbei_0952)

35. L-leucine transport via ABC system (LEUabc)
   atp [cytoplasm] + h2o [cytoplasm] + leu-L [extracellular] → adp [cytoplasm] + h [cytoplasm] + leu-L [cytoplasm] + pi [cytoplasm]
   Genes: Cbei_1762 or Cbei_1767 or Cbei_2769 or Cbei_5042 or Cbei_1763 or Cbei_2768 or Cbei_5043 or Cbei_1764 or Cbei_2767 or Cbei_5044 or Cbei_1765 or Cbei_2766 or Cbei_5045 or Cbei_1766 or Cbei_2765 or Cbei_5046

36. LYSex
   lys-L [cytoplasm] → lys-L [extracellular]
   Genes: Cbei_2084 or Cbei_5090 or Cbei_3178 or Cbei_3414

37. Maltose transport via PEP:Pyr PTS (MALTpts)
   malt [extracellular] + pep [cytoplasm] → malt6p [cytoplasm] + pyr [cytoplasm]
   Genes: Cbei_5019 or Cbei_3768 or Cbei_4982 or Cbei_5017

38. D-mannose transport via PEP:Pyr PTS (MANpts)
   man [extracellular] + pep [cytoplasm] → man6p [cytoplasm] + pyr [cytoplasm]
   Genes: Cbei_0712 or Cbei_0957 or Cbei_0965 or Cbei_2195 or Cbei_4558 or Cbei_4557 or Cbei_0711 or Cbei_0955 or Cbei_0963 or Cbei_1840 or Cbei_2199 or Cbei_2903 or Cbei_3873 or Cbei_4559 or Cbei_4913 or Cbei_3874 or Cbei_4558 or Cbei_2196 or Cbei_4914 or Cbei_2901 or Cbei_2906 or Cbei_0713 or Cbei_3344 or Cbei_0958 or Cbei_0966 or (Cbei_3871 and Cbei_3872) or (Cbei_4911 and Cbei_4912)

39. METabc
   atp [cytoplasm] + h2o [cytoplasm] + met-D [extracellular] → adp [cytoplasm] + h [cytoplasm] + met-D [cytoplasm] + pi [cytoplasm]
   Genes: Cbei_0626 or Cbei_0638 or Cbei_0625 or Cbei_0637 or Cbei_0624 or Cbei_0636

40. Mannitol transport via PEP:Pyr PTS (MNLpts)
   mnl [extracellular] + pep [cytoplasm] → mnl1p [cytoplasm] + pyr [cytoplasm]
   Genes: Cbei_0242 or Cbei_0244 or Cbei_0527

41. NH42ex
   nh4 [extracellular] → nh4 [cytoplasm]

42. NH4ex
   h [cytoplasm] + 2 nh4 [extracellular] → h [extracellular] + 2 nh4 [cytoplasm]

43. NO2ex
   no2 [extracellular] → no2 [cytoplasm]
   Genes: Cbei_0782

44. NO3abc
   atp [cytoplasm] + h2o [cytoplasm] + no3 [extracellular] → adp [cytoplasm] + h [cytoplasm] + no3 [cytoplasm] + pi [cytoplasm]
   Genes: Cbei_0611 or Cbei_0616 or Cbei_0604 or Cbei_0877 or Cbei_1038 or Cbei_1941 or Cbei_2091 or Cbei_3332 or Cbei_0614 or Cbei_0615 or Cbei_0935 or Cbei_1039 or Cbei_1939 or Cbei_1940 or Cbei_2090 or Cbei_3333 or Cbei_0606 or Cbei_0610 or Cbei_0934 or Cbei_1040 or Cbei_1938 or Cbei_2089 or Cbei_3331

45. NO3ex
   no3 [extracellular] → no3 [cytoplasm]
   Genes: Cbei_1038

46. PI2ex
   h [extracellular] + pi [extracellular] → h [cytoplasm] + pi [cytoplasm]

47. Phosphate transport via ABC system (PIabc), EC 3.6.3.27
   atp [cytoplasm] + h2o [cytoplasm] + pi [extracellular] → adp [cytoplasm] + h [cytoplasm] + 2 pi [cytoplasm]
   Genes: Cbei_1127 or (Cbei_1128 and Cbei_1129 and Cbei_1130)

48. PIex
   pi [extracellular] → pi [cytoplasm]
   Genes: Cbei_1775

49. L-proline transport via ABC system (PROabc)
   atp [cytoplasm] + h2o [cytoplasm] + pro-L [extracellular] → adp [cytoplasm] + h [cytoplasm] + pi [cytoplasm] + pro-L [cytoplasm]
   Genes: Cbei_2871

50. Putrescine transport via ABC system (PTRCabc), EC 3.6.3.31
   atp [cytoplasm] + h2o [cytoplasm] + ptrc [extracellular] → adp [cytoplasm] + h [cytoplasm] + pi [cytoplasm] + ptrc [cytoplasm]
   Genes: Cbei_4940 or Cbei_4941 or Cbei_4938 or Cbei_4939

51. D-ribose transport via ABC system (RIBabc), EC 3.6.3.17
   atp [cytoplasm] + h2o [cytoplasm] + rib-D [extracellular] → adp [cytoplasm] + h [cytoplasm] + pi [cytoplasm] + rib-D [cytoplasm]
   Genes: Cbei_2377 or Cbei_4429 or Cbei_4463 or Cbei_4966 or Cbei_4967 or Cbei_4968

52. SALCNpts
   pep [cytoplasm] + salcn [extracellular] → pyr [cytoplasm] + salc6p [cytoplasm]
   Genes: Cbei_0699 or Cbei_3768 or Cbei_4982 or Cbei_5017

53. D-sorbitol transport via PEP:Pyr PTS (SBTpts)
   pep [cytoplasm] + sbt-D [extracellular] → pyr [cytoplasm] + sbt6p [cytoplasm]
   Genes: Cbei_0339 or Cbei_0336 or Cbei_0337

54. SO4abc
   atp [cytoplasm] + h2o [cytoplasm] + so4 [extracellular] → adp [cytoplasm] + h [cytoplasm] + pi [cytoplasm] + so4 [cytoplasm]
   Genes: Cbei_4193 or Cbei_4194 or Cbei_0604 or Cbei_0877 or Cbei_1038 or Cbei_1941 or Cbei_2091 or Cbei_3332 or Cbei_0614 or Cbei_0615 or Cbei_0935 or Cbei_1039 or Cbei_1939 or Cbei_1940 or Cbei_2090 or Cbei_3333 or Cbei_0606 or Cbei_0610 or Cbei_0934 or Cbei_1040 or Cbei_1938 or Cbei_2089 or Cbei_3331 or (Cbei_4190 and Cbei_4191 and Cbei_4192)

55. SO4ex
   so4 [extracellular] → so4 [cytoplasm]
   Genes: Cbei_5036

56. Spermidine transport via ABC system (SPMDabc), EC 3.6.3.31
   atp [cytoplasm] + h2o [cytoplasm] + spmd [extracellular] → adp [cytoplasm] + h [cytoplasm] + pi [cytoplasm] + spmd [cytoplasm]
   Genes: Cbei_4940 or Cbei_4941 or Cbei_4938 or Cbei_4939

57. SUCCex
   h [extracellular] + succ [extracellular] ⇌ h [cytoplasm] + succ [cytoplasm]

58. SUCRpts
   pep [cytoplasm] + sucr [extracellular] → pyr [cytoplasm] + suc6p [cytoplasm]
   Genes: Cbei_5012 or Cbei_1918

59. Taurine transport via ABC system (TAURabc), EC 3.6.3.36
   atp [cytoplasm] + h2o [cytoplasm] + taur [extracellular] → adp [cytoplasm] + h [cytoplasm] + pi [cytoplasm] + taur [cytoplasm]
   Genes: Cbei_0604 or Cbei_0877 or Cbei_1038 or Cbei_1941 or Cbei_2091 or Cbei_3332 or Cbei_0614 or Cbei_0615 or Cbei_0935 or Cbei_1039 or Cbei_1939 or Cbei_1940 or Cbei_2090 or Cbei_3333 or Cbei_0606 or Cbei_0610 or Cbei_0934 or Cbei_1040 or Cbei_1938 or Cbei_2089 or Cbei_3331

60. THMex
   thm [extracellular] → thm [cytoplasm]
   Genes: Cbei_0066

61. L-threonine transport via ABC system (THRabc)
   atp [cytoplasm] + h2o [cytoplasm] + thr-L [extracellular] → adp [cytoplasm] + h [cytoplasm] + pi [cytoplasm] + thr-L [cytoplasm]
   Genes: Cbei_1762 or Cbei_1767 or Cbei_2769 or Cbei_5042 or Cbei_1763 or Cbei_2768 or Cbei_5043 or Cbei_1764 or Cbei_2767 or Cbei_5044 or Cbei_1765 or Cbei_2766 or Cbei_5045 or Cbei_1766 or Cbei_2765 or Cbei_5046

62. Trehalose transport via PEP:Pyr PTS (TREpts), EC 2.7.1.69
   pep [cytoplasm] + tre [extracellular] → pyr [cytoplasm] + tre6p [cytoplasm]
   Genes: Cbei_2320 or Cbei_3768 or Cbei_4982 or Cbei_5017

63. TRPex
   trp-L [extracellular] → trp-L [cytoplasm]
   Genes: Cbei_0652

64. URAex
   h [extracellular] + ura [extracellular] → h [cytoplasm] + ura [cytoplasm]
   Genes: Cbei_4067 or Cbei_1974 or Cbei_2547

65. L-valine transport via ABC system (VALabc)
   atp [cytoplasm] + h2o [cytoplasm] + val-L [extracellular] → adp [cytoplasm] + h [cytoplasm] + pi [cytoplasm] + val-L [cytoplasm]
   Genes: Cbei_1762 or Cbei_1767 or Cbei_2769 or Cbei_5042 or Cbei_1763 or Cbei_2768 or Cbei_5043 or Cbei_1764 or Cbei_2767 or Cbei_5044 or Cbei_1765 or Cbei_2766 or Cbei_5045 or Cbei_1766 or Cbei_2765 or Cbei_5046

66. XAN1ex
   h [extracellular] + xan [extracellular] → h [cytoplasm] + xan [cytoplasm]
   Genes: Cbei_4067 or Cbei_1974 or Cbei_2547

67. XAN2ex
   ura [extracellular] + xan [extracellular] → ura [cytoplasm] + xan [cytoplasm]
   Genes: Cbei_1715 or Cbei_1981 or Cbei_2426

68. D-xylose transport via ABC system (XYLabc)
   atp [cytoplasm] + h2o [cytoplasm] + xyl-D [extracellular] → adp [cytoplasm] + h [cytoplasm] + pi [cytoplasm] + xyl-D [cytoplasm]
   Genes: Cbei_2380 or Cbei_2382 or Cbei_2381